Curated chemical-gene interactions, Comparative Toxicogenomics Database
Organism: Homo sapiens

The compound binds to protein:
- ESR1 (PMID 15521089)

Compound: 4-hydroxyclomiphene (MeSH C050622)
